Candidate Homo sapiens genes, from OCR of the figure and alias matching: CD40, TLR4, CD14, RELB
Candidate Mus musculus genes, from OCR of the figure and alias matching: Cd40, Cd14, Traf6, Relb

Caption: Nuclear factor-κB (NF-κB) can be activated by a multitude of different stimuli, like TNFα, LPS and CD40L. Activation of the canonical (also known as classical) pathway via Toll-like receptor (TLR) or cytokine receptor signaling depends on the IKK complex, which is composed of the kinases IKKα and IKKβ, and the regulatory subunit IKKγ (NEMO). Activated IKK phosphorylates (P) IκBα to induce its degradation by the 26S proteasome, allowing NF-κB dimers (p50-p65) to translocate to the nucleus and bind to DNA to induce NF-κB target gene transcription. Activation of the non-canonical (also known as alternative) pathway is strictly dependent on IKKα homodimers. The target for IKKα homodimers is NF-κB2/p100, which upon activation of IKKα by NIK is phosphorylated and incompletely degraded into p52, resulting in the release and nuclear translocation of p52-RelB dimers. This pathway can be triggered by the activation of members of the TNF-receptor superfamily such as CD40 (that also induce canonical NF-κB signaling), but not via pattern recognition receptors such as TLRs.
Paper: Gene Therapy Targeting Nuclear Factor-κB: Towards Clinical Application in Inflammatory Diseases and Cancer. Sander W. Tas, et al. Curr Gene Ther. 2009 Jun;9(3):160-170. PMC2864453, F1
Pathway figure: Nuclear factorKB (NFKB) can be activated by a multitude of different stimuli, like TNFA, LPS and CD40L
